Pathway figure: High-Throughput Sequencing of mGluR Signaling Pathway Genes Reveals Enrichment of Rare Variants in Autism
Paper: High-Throughput Sequencing of mGluR Signaling Pathway Genes Reveals Enrichment of Rare Variants in Autism. Raymond J. Kelleher III, et al. PLoS One. 2012;7(4):e35003. PMC3338748, F1
Possible Homo sapiens genes, matched automatically to the figure's text: NF1, HRAS, HOMER1, SHANK3, SHANK2, SYNGAP1, RAF1, PTEN, PDK1, PDK2, TSC2, TSC1, MTOR, RHEB, EIF4E, UBE3A, ARC

Caption: The diagram illustrates components and interactions in the mGluR pathway . Genes encoding proteins highlighted in yellow were sequenced in this study. Activation of postsynaptic group 1 mGluRs (mGluR1, mGluR5) stimulates protein synthesis by signaling through the Ras/ERK and PI3K/mTOR pathways. Group 1 mGluR function is modulated by interaction with Homer1, which interacts in turn with Shank3 and links mGluRs to the network of postsynaptic density-localized proteins. FMRP regulates synaptic protein synthesis by binding to target mRNAs and repressing their translation. Arc regulates mGluR-dependent synaptic plasticity, and its levels are regulated by FMRP-dependent translation and Ube3a-dependent degradation. The activity of the mGluR pathway is regulated by several pathway components responsible for syndromic ASDs (indicated by asterisks), including NF1 (neurofibromatosis type 1), Ras/ERK cascade members (cardiofaciocutaneous/Noonan syndromes), PTEN (ASD with microcephaly), TSC1 and TSC2 (tuberous sclerosis complex), FMRP (fragile X mental retardation syndrome), and Ube3a (Angelman's syndrome). Mutations in Shank3, Nrxn1, Nlgn3, and Nlgn4 cause rare non-syndromic ASDs, and structural variants in SynGAP1 and DLGAP2/SAPAP2 have been associated with autism (indicated by asterisks) , , .
